MNXR120461: reaction in the MetaNetX namespace

Reaction: a (2E)-2-amino-3-sulfanylprop-2-enoyl-[HlmE non-ribosomal peptide synthetase] + a reduced two electron carrier = an L-cysteinyl-[HlmE non-ribosomal peptide synthetase] + Acceptor
Not balanced or not checked.
Compounds:
- a (2E)-2-amino-3-sulfanylprop-2-enoyl-[HlmE non-ribosomal peptide synthetase] (MNXM164415; metacycM:2-Amino-3-sulfanylprop-2-enoate-HlmE), C17H29N4O9PS2*2, charge 0, SMILES [*]N[C@@H](COP(=O)([O-])OCC(C)(C)[C@@H](O)C(=O)NCCC(=O)NCCSC(=O)/C([NH3+])=C\S)C([*])=O
- a reduced two electron carrier (MNXM36; metacycM:Donor-H2), H4*, charge 0, SMILES [H][*]([H])([H])[H]
- an L-cysteinyl-[HlmE non-ribosomal peptide synthetase] (MNXM164537; metacycM:L-cysteinyl-HlmE), C17H31N4O9PS2*2, charge 0, SMILES [*]N[C@@H](COP(=O)([O-])OCC(C)(C)[C@@H](O)C(=O)NCCC(=O)NCCSC(=O)[C@@H]([NH3+])CS)C([*])=O
- Acceptor (MNXM8975; keggC:C00028)

The same reaction in each source database:
- MetaCyc RXN-16875: an L-cysteinyl-[HlmE non-ribosomal peptide synthetase] + an oxidized electron carrier => a (2E)-2-amino-3-sulfanylprop-2-enoyl-[HlmE non-ribosomal peptide synthetase] + a reduced two electron carrier
